Abefolastat tesaroxetan (USAN/INN)
KEGG drug D13129

[Properties]
- Formula: C100H150N20O24
- Exact mass: 2015.1132
- Mol weight: 2016.38

[Efficacy]
- Antineoplastic, Diagnostic aid

[Targets]
- FOLH1 (PSMA)

[Pathways of the targets]
- Folate transport and metabolism (hsa04981)
- Prostate cancer (hsa05215)

[Classification]
- Target-based classification of drugs > Peptidases and inhibitors > Metallo peptidases > Family M28 > FOLH1 (PSMA)

[Comment]
- Treatment of PSMA (prostate-specific membrane antigen) targeting chelator for diagnosis and treatment of prostate cancer

[Cross-references]
- CAS: 2254661-83-9
- PubChem: 513757666
